Target: UBXN7
Organism: Homo sapiens
Identifier: O94888
Protein name: UBX domain-containing protein 7

Regulation collected from pathway and interaction resources:
1. ATM (Serine-protein kinase ATM) acts on UBXN7 [SPIKE; PMID 17525332]
2. ATR (Serine/threonine-protein kinase ATR) acts on UBXN7 [SPIKE; PMID 18077418]
3. AR (Androgen receptor) regulates transcription of UBXN7 [HTRIdb; PMID 20610535]
4. Binding partners, no direction known: CUL2 [HINT, IntAct; PMID 18775313, 22466964]; CUL3 [HINT, IntAct; PMID 18775313, 22466964]; CUL4A [HINT, IntAct; PMID 18775313, 22466964]; UBC [DIP, HINT; PMID 22466964, 24076655, 31699778]; VCP [HINT, HuRI, IntAct; PMID 18775313, 22466964, 28274878, 33961781, 32296183]

Intercellular roles and location: intracellular